Map: Glycosaminoglycan biosynthesis
KEGG network variation map nt06029, Homo sapiens
Category: Pathway view; Glycan/glycoprotein metabolism

Members:
  Glycosaminoglycan biosynthesis, linkage tetrasaccharide (N01574): Protein-Ser -- XYLT1/2 >> B4GALT7 >> B3GALT6 >> B3GAT3 -> G00157
  Chondroitin sulfate biosynthesis (N01580): G00157 -- CSGALNACT1/2 >> CHSY1/3,CHPF -> Chondroitin -- CHST3/7 -> Chondroitin_6-sulfate
  Dermatan sulfate biosynthesis (N01581): Chondroitin -- DSE -> Dermatan -- CHST14 -> Dermatan_4-sulfate
  Heparan sulfate biosynthesis (N01582): G00157 -- EXTL2/3 >> EXT1/2 >> EXTL1/3 >> NDST >> GLCE >> HS6ST1 -> Heparan_sulfate

Cross-references:
  PATH: hsa00532 hsa00534
  MD: hsa_M00057 hsa_M00058 hsa_M00059
